Reaction: H+ + NADPH + 4-Hydroxy-3-iodobenzoic acid <-> I- + NADP+ + 4-Hydroxybenzoate (SABIO-RK)

Haliscomenobacter hydrossis: iodotyrosine deiodinase (EC 1.21.1.1), IYD (F4KU78). Source: Active Site Binding Is Not Sufficient for Reductive Deiodination by Iodotyrosine Deiodinase (PMID 28157283).
  4-Hydroxy-3-iodobenzoic acid + H+ + NADPH => 4-Hydroxybenzoate + I- + NADP+; cofactor Reduced FMN